Relations of Homo sapiens RPA2 in Comparative Toxicogenomics Database, through Pathway Commons
Gene-to-gene relations here were derived automatically, often by joining two papers through a shared chemical. They need not mean that one gene acts on the other.

RPA2 has its expression controlled by FGF2 [PMID 37664457]; INS [PMID 28628672]; PARP1; TP53 [PMID 32905825].
RPA2 has its state changed by AQP7 [PMID 11972053, 32406909]; AQP9 [PMID 11972053, 19341753, 32406909]; AS3MT [PMID 28537708, 32406909]; BRCA2 [PMID 28211448]; CTSL [PMID 23968587, 32406909]; GSTO1 [PMID 16930657, 32406909]; PNP [PMID 12928150, 19248796, 32406909]; SLCO1B1 [PMID 16479312, 32406909].
RPA2 is affected by (-)-quinic acid [PMID 21751221]; 3,3',5-triiodo-L-thyronine [PMID 22383522]; 3-isobutyl-1-methyl-7H-xanthine [PMID 28628672]; CX-5461 [PMID 28211448]; FR900359 [PMID 37730182]; Glyphosate [PMID 31295307]; Zinc deficiency [PMID 22171008]; aflatoxin B1 [PMID 27153756]; arsenite(3-) [PMID 32406909]; artesunate [PMID 31664825]; atrazine [PMID 22378314]; benzo[a]pyrene [PMID 20097212, 21715664, 22228805, 27901495, 32234424]; biphenyl-4-amine [PMID 32905825]; bisphenol A [PMID 31601247]; bisphenol F [PMID 28628672]; cadmium atom [PMID 35301059]; caffeine [PMID 35688186]; calcitriol [PMID 21592394]; cannabidiol [PMID 36519830]; carbamazepine [PMID 24752500, 25979313]; cisplatin [PMID 27594783]; copper(II) sulfate [PMID 19549813]; cyclosporin A [PMID 20106945, 25562108]; dexamethasone [PMID 28628672]; diclofenac [PMID 24752500].
RPA2 is affected by fulvestrant [PMID 31601247]; hydrogen peroxide [PMID 21751221]; indometacin [PMID 28628672]; ivermectin [PMID 32959892]; leflunomide [PMID 28988120]; methyl methanesulfonate [PMID 23649840]; nickel atom [PMID 23195993]; paracetamol [PMID 22230336, 33387578]; picoxystrobin [PMID 33512557]; piroxicam [PMID 21858171]; quizartinib [PMID 34665271]; retinoid [PMID 17512204]; sodium arsenite [PMID 29361514, 34032870]; testosterone [PMID 21592394]; tetrahydropalmatine [PMID 20109541]; troglitazone [PMID 19140230]; veliparib [PMID 27694308].
RPA2 is in a complex with G3BP1.